MNXR103367: Pyridoxamine:oxygen oxidoreductase (deaminating)

Reaction: pyridoxal (MNXM311) + NH4(+) (MNXM729302) + H2O2 (MNXM732620) = pyridoxamine (MNXM548) + O2 (MNXM735438) + H2O (WATER)
Mass and charge balanced.
EC numbers: 1.4.3; 1.4.3.5 (pyridoxal 5'-phosphate synthase)

The same reaction in each source database:
- BiGG PYDXO_1 (Pyridoxamine:oxygen oxidoreductase (deaminating)): Hydrogen peroxide + Ammonium + Pyridoxal = H2O H2O + O2 O2 + Pyridoxamine
- KEGG R01710 (pyridoxamine:oxygen oxidoreductase (deaminating)): Pyridoxamine + H2O + Oxygen <=> Pyridoxal + Ammonia + Hydrogen peroxide
- MetaCyc RXN-14203: pyridoxamine + dioxygen + H2O => pyridoxal + ammonium + hydrogen peroxide
- Rhea 30775: pyridoxamine + O2 + H2O = pyridoxal + H2O2 + NH4(+)
- ModelSEED rxn01251 (Pyridoxamine:oxygen oxidoreductase (deaminating); Pyridoxamine 5'-phosphate oxidase; R01710): H2O + O2 + PM = NH3 + H2O2 + Pyridoxal
- ModelSEED rxn35556 (Pyridoxamine:oxygen oxidoreductase (deaminating); Pyridoxamine 5'-phosphate oxidase; R_PYDXO): H2O + O2 + PM = NH3 + H2O2 + Pyridoxal
- VMH r0388: Water + O2 + Pyridoxamine => Hydrogen peroxide + Ammonium + Pyridoxal
